A drug

[Efficacy]
Antineutropenic, Hematopoietic stimulant, Granulocyte colony stimulating factor (G-CSF)

[Targets]
CSF3R (GCSFR, CD114)

[Pathways of the targets]
Cytokine-cytokine receptor interaction (hsa04060)
PI3K-Akt signaling pathway (hsa04151)
JAK-STAT signaling pathway (hsa04630)
Hematopoietic cell lineage (hsa04640)
Pathways in cancer (hsa05200)

[Class]
Immunological agent
DG01753  Colony stimulating factor
DG01781  Granulocyte colony stimulating factor (G-CSF)

This drug is Lenograstim (USAN/INN).
KEGG drug D03247
Also called: Lenograstim (genetical recombination) (JP18); Neutrogin (TN)

[Classification]
Anatomical Therapeutic Chemical (ATC) classification > L ANTINEOPLASTIC AND IMMUNOMODULATING AGENTS > L03 IMMUNOSTIMULANTS > L03A IMMUNOSTIMULANTS > L03AA Colony stimulating factors > L03AA10 Lenograstim
Therapeutic category of drugs in Japan > 3  Agents affecting metabolism > 33  Blood and body fluid agents > 339  Miscellaneous > 3399  Others
Drug groups > Immunological agent > DG01753  Colony stimulating factor > DG01781  Granulocyte colony stimulating factor (G-CSF)
Drug classes > Immunological agent > DG01753  Colony stimulating factor
Target-based classification of drugs > Cytokines and receptors > Cytokine receptors > CSF and other factor receptors > CSF3R (GCSFR, CD114)
Drugs listed in the Japanese Pharmacopoeia > Chemicals

[Comment]
Recombinant granulocyte colony stimulating factor (G-CSF)
Therapeutic category: 3399
ATC code: L03AA10
Product: D03247<JP>

[Cross-references]
CAS: 135968-09-1
PubChem: 17397400
